hypothetical protein (PA5138)

Organism: Pseudomonas aeruginosa PAO1
Location: Unknown
General function: transport
Specific function: transporter activity